# Palmoplantar Keratosis
Organism: Homo sapiens
Source: DisGeNet, disease

Members (42):
1. AAGAB, ALOX12B, ALOXE3, AQP5, CARD14, CAST, DES, DSC2, DSG1, DSG2, DSP, ELOVL4, ENPP1, FAM83G, GJA1, GJB2, GJB3, GJB4, GJB6, JUP, KANK2, KDSR, KRT10, KRT14, KRT16, KRT17, KRT6A, KRT6B, KRT6C, LIPH, MBTPS2, POMP, RHBDF2, RSPO1, SASH1, SDR9C7, SERPINB7, SLURP1, SMARCAD1, SNAP29, TAT, TRPV3